Regulator: PTPN2 (protein tyrosine phosphatase non-receptor type 2)
Species: Homo sapiens
Database: CollecTRI2
Regulator class: candidate transcription cofactor
Content: signed links from curated resources and from text mining of abstracts (ExTRI2); counts in brackets are statements of an increase or a decrease

Activated targets (13):
- PLA2G2A (phospholipase A2 group IIA): ExTRI2; PMID 37030630
- PIK3R1 (phosphoinositide-3-kinase regulatory subunit 1): ExTRI2; PMID 20689057
- ERCC3 (ERCC excision repair 3, TFIIH core complex helicase subunit): ExTRI2; PMID 9356500
- CDH1 (cadherin 1): ExTRI2; PMID 32054021
- CDK2 (cyclin dependent kinase 2): ExTRI2; PMID 11498795
- IL2RA (interleukin 2 receptor subunit alpha): ExTRI2; PMID 34445589
- KRAS (KRas proto-oncogene, GTPase): ExTRI2; PMID 33122197
- GADD45A (growth arrest and DNA damage inducible alpha): ExTRI2; PMID 9356500
- PDX1 (pancreatic and duodenal homeobox 1): ExTRI2; PMID 24252128
- GPR15 (G protein-coupled receptor 15): ExTRI2; PMID 33055428
- CREB1 (cAMP responsive element binding protein 1): ExTRI2; PMID 37693440
- EGFR (epidermal growth factor receptor): ExTRI2 (4 up, 1 down); PMID 35154122, 9488479, 31264291, 23166300, 20689057, 37693440, 31694343
- LIPG (lipase G, endothelial type): ExTRI2; PMID 24606867

Repressed targets (44):
- CCL2 (C-C motif chemokine ligand 2): ExTRI2; PMID 20848498
- HIF1A (hypoxia inducible factor 1 subunit alpha): ExTRI2; PMID 20924113
- SRC (SRC proto-oncogene, non-receptor tyrosine kinase): ExTRI2 (1 up, 1 down); PMID 18691551, 27611995
- CD274 (CD274 molecule): ExTRI2 (0 up, 3 down); PMID 36685446, 35196085
- MAPK1 (mitogen-activated protein kinase 1): ExTRI2; PMID 30697269
- ACE2 (angiotensin converting enzyme 2): ExTRI2; PMID 33330862
- IFNG (interferon gamma): ExTRI2 (2 up, 2 down); PMID 29423382, 29456405, 34749073
- MET (MET proto-oncogene, receptor tyrosine kinase): ExTRI2; PMID 18819921
- LEP (leptin): ExTRI2 (0 up, 2 down); PMID 31509751
- PDGFRB (platelet derived growth factor receptor beta): ExTRI2; PMID 30697269
- STAT1 (signal transducer and activator of transcription 1): ExTRI2 (1 up, 2 down); PMID 35154122, 31264291, 19818778
- AGRP (agouti related neuropeptide): ExTRI2 (0 up, 4 down); PMID 28768176, 29712668
- FGFR3 (fibroblast growth factor receptor 3): ExTRI2 (0 up, 3 down); PMID 25311528, 37462502
- VIM (vimentin): ExTRI2; PMID 32054021
- IL6 (interleukin 6): ExTRI2 (7 up, 5 down); PMID 31289638, 32652144, 26139109, 21115548, 20111595, 20848498, 15696169
- TNF (tumor necrosis factor): ExTRI2 (2 up, 1 down); PMID 10651983, 34749073
- CDKN1A (cyclin dependent kinase inhibitor 1A): ExTRI2; PMID 9356500
- OCLN (occludin): ExTRI2; PMID 26090670
- RAF1 (Raf-1 proto-oncogene, serine/threonine kinase): ExTRI2; PMID 7685905
- ABL1 (ABL proto-oncogene 1, non-receptor tyrosine kinase): ExTRI2; PMID 21551237, 20473312
- CALCR (calcitonin receptor): ExTRI2; PMID 37693440
- FOXP3 (forkhead box P3): ExTRI2 (0 up, 2 down); PMID 26815406, 30620725
- JAK3 (Janus kinase 3): ExTRI2; PMID 31264291, 11909529
- CXCR2 (C-X-C motif chemokine receptor 2): ExTRI2; PMID 29705238
- DDIT3 (DNA damage inducible transcript 3): ExTRI2; PMID 37030630
- CXCL8 (C-X-C motif chemokine ligand 8): ExTRI2; PMID 21115548
- NPY (neuropeptide Y): ExTRI2 (0 up, 3 down); PMID 28768176
- MMP1 (matrix metallopeptidase 1): ExTRI2; PMID 37204217
- AKT1 (AKT serine/threonine kinase 1): ExTRI2 (0 up, 6 down); PMID 19922411, 26208487, 30697269, 19475692, 28322331, 20689057
- PTPN11 (protein tyrosine phosphatase non-receptor type 11): ExTRI2 (0 up, 2 down); PMID 31172009, 34657149
- EIF2A (eukaryotic translation initiation factor 2A): ExTRI2; PMID 25823847
- JAK1 (Janus kinase 1): ExTRI2 (0 up, 4 down); PMID 11909529, 31264291, 21551237, 18691551, 18948751, 29516520
- STAT3 (signal transducer and activator of transcription 3): ExTRI2 (0 up, 8 down); PMID 31264291, 25338551, 23166300, 28322331, 20924113, 32054021, 18691551, 36660824 and 2 more
- CLDN2 (claudin 2): ExTRI2 (1 up, 8 down); PMID 28804910, 22671596, 19818778, 34623320
- NUP214 (nucleoporin 214): ExTRI2; PMID 20473312, 21551237
- IL1B (interleukin 1 beta): ExTRI2; PMID 33466682, 29444435
- NOS2 (nitric oxide synthase 2): ExTRI2 (0 up, 2 down); PMID 21115548, 11909529
- IL18 (interleukin 18): ExTRI2; PMID 31172009
- STAT5A (signal transducer and activator of transcription 5A): ExTRI2; PMID 11773439, 20952588, 23759247
- KDR (kinase insert domain receptor): ExTRI2 (0 up, 3 down); PMID 29955047
- PTPN23 (protein tyrosine phosphatase non-receptor type 23): ExTRI2 (1 up, 5 down); PMID 31172009
- CSN2 (casein beta): ExTRI2; PMID 11773439
- CCND1 (cyclin D1): ExTRI2 (1 up, 2 down); PMID 11498795, 18691551
- POMC (proopiomelanocortin): ExTRI2; PMID 25594176

Targets with no sign in the literature, given a negative sign by the database's default rules (17):
- ACLY (ATP citrate lyase): ExTRI2; PMID 38015772
- APP (amyloid beta precursor protein): ExTRI2; PMID 28798028
- BCL2L11 (BCL2 like 11): ExTRI2; PMID 21984578
- CAV1 (caveolin 1): ExTRI2; PMID 20940300
- CSF1R (colony stimulating factor 1 receptor): ExTRI2; PMID 16705167, 31373168
- FKBP4 (FKBP prolyl isomerase 4): ExTRI2; PMID 12552015
- GJB1 (gap junction protein beta 1): ExTRI2; PMID 30401746
- IL10 (interleukin 10): ExTRI2; PMID 33466682
- IL7 (interleukin 7): ExTRI2; PMID 29038451
- INSR (insulin receptor): ExTRI2; PMID 22124607, 20484139
- MAP1LC3B (microtubule associated protein 1 light chain 3 beta): ExTRI2; PMID 21987459
- PPP1R15A (protein phosphatase 1 regulatory subunit 15A): ExTRI2; PMID 24092754
- PRKD1 (protein kinase D1): ExTRI2; PMID 31289638
- RAPGEF1 (Rap guanine nucleotide exchange factor 1): ExTRI2; PMID 21876762
- RMDN3 (regulator of microtubule dynamics 3): ExTRI2; PMID 19491056
- STAT6 (signal transducer and activator of transcription 6): ExTRI2; PMID 17210636
- TLX1 (T cell leukemia homeobox 1): ExTRI2; PMID 21551237
